Reaction: 9-O-Acetylated GT3 [side 1] = 9-O-Acetylated GT3 [side 2]
Mass and charge balanced. Transport between compartments.
Compounds:
- 9-O-Acetylated GT3 (MNXM162912; keggG:G00170)

The same reaction in each source database:
- BiGG: 9-O-Acetylated GT3 [model boundary] = 9-O-Acetylated GT3 [extracellular]
- BiGG: 9-O-Acetylated GT3 [extracellular] = 9-O-Acetylated GT3 [cytosol]
- BiGG: 9-O-Acetylated GT3 [Golgi] = 9-O-Acetylated GT3 [cytosol]

Names: 9-O-Acetylated GT3 (cho) exchange; Oagt3 hs transport; Oagt3 hs intracellular transport

Source identifiers: BiGG EX_oagt3_cho_e, BiGG OAGT3te_cho, BiGG OAGT3tg_cho
MetaNetX MNXR102107
